Relations of Homo sapiens ATP5F1C in Comparative Toxicogenomics Database, through Pathway Commons
Pathway Commons computed the links between genes from records about chemicals. Many just mean that two genes share a chemical or a treatment in the cited papers.

ATP5F1C has its state changed by ABCB1 [PMID 25728017, 28903495]; ALAD [PMID 16341691, 19515364, 20510440, 28903495, 30025905, 30081045]; ALDH2 [PMID 28212632, 28903495]; AQP7 [PMID 11972053, 32406909]; AQP9 [PMID 11972053, 19341753, 32406909]; AS3MT [PMID 28537708, 32406909]; BACH1 [PMID 28903495, 36096218]; CTSL [PMID 23968587, 32406909]; GCLM [PMID 25728017, 28903495]; GSTO1 [PMID 16930657, 32406909]; GSTT1 [PMID 25728017, 28903495]; HECTD4 [PMID 28212632, 28903495]; MT2A [PMID 22005883, 28903495]; MYL2 [PMID 28212632, 28903495]; PNP [PMID 12928150, 19248796, 32406909]; SLC11A2 [PMID 25483413, 28903495]; SLC4A7 [PMID 17687451, 28903495]; SLCO1B1 [PMID 16479312, 32406909]; STIM1 [PMID 24953315, 28903495]; TRPC1 [PMID 24953315, 28903495]; VDR [PMID 19515364, 20692022, 23433214, 28903495].
ATP5F1C is affected by 2,3,7,8-tetrachlorodibenzodioxine [PMID 23152189]; 4,4'-sulfonyldiphenol [PMID 34186270]; 5-methyl-4-oxido-2-pyrazin-4-iumcarboxylic acid [PMID 25352640]; Arsenic Trioxide [PMID 22521957]; Bisphenol B [PMID 34186270]; CD437 [PMID 12958071]; Cuprizon [PMID 34122009]; FR900359 [PMID 37730182]; Resveratrol [PMID 23557933]; Vincristine [PMID 23649840]; Vitamin E [PMID 19244175]; aflatoxin B1 [PMID 27153756]; antimycin A [PMID 33512557]; arsenite(3-) [PMID 32406909]; atrazine [PMID 22378314]; azoxystrobin [PMID 33512557]; benzatropine [PMID 34122009]; bisphenol A [PMID 21786754, 30903817, 31601247, 34186270, 37567409]; bisphenol F [PMID 34186270]; chloropicrin [PMID 26352163]; copper(II) sulfate [PMID 19549813, 20599845]; cyclosporin A [PMID 20106945, 25562108]; deoxynivalenol [PMID 33890134]; dicrotophos [PMID 28302478]; doxorubicin [PMID 29803840].
ATP5F1C is affected by fenpyroximate [PMID 33512557]; isotretinoin [PMID 20436886]; ivermectin [PMID 32959892]; lead(0) [PMID 28903495]; lipopolysaccharide [PMID 31059760]; methyl methanesulfonate [PMID 23649840]; paracetamol [PMID 15030884, 29067470, 31059760]; perfluorooctanoic acid [PMID 23978341]; picoxystrobin [PMID 33512557]; rotenone [PMID 33512557]; sunitinib [PMID 31533062]; valproic acid [PMID 29154799].
ATP5F1C is in a complex with G3BP1.